EC 2.4.1.39: steroid N-acetylglucosaminyltransferase

Other names: sucrose-glucan glucosyltransferase
Class: Transferases (EC 2.-.-.-) > Glycosyltransferases (EC 2.4.-.-) > Hexosyltransferases (EC 2.4.1.-)
Reaction catalysed:
- 17alpha-estradiol 3-O-(beta-D-glucuronate) + UDP-N-acetyl-alpha-D-glucosamine = 17alpha-(N-acetyl-alpha-D-glucosaminyl)estradiol 3-glucosiduronate + UDP + H(+)
Rhea reactions: 17alpha-estradiol 3-O-(beta-D-glucuronate) + UDP-N-acetyl-alpha-D-glucosamine = 17alpha-(N-acetyl-alpha-D-glucosaminyl)estradiol 3-glucosiduronate + UDP + H(+) (RHEA:14153)
